Cell type: Epidermis, shoot apex
Species: Solanum lycopersicum
Database: GreenCells
Tissue: shoot apex

Published markers (20):
- LOC101259395 (homeobox-leucine zipper protein PROTODERMAL FACTOR 2):  -
- LOC101244002 (protein HOTHEAD):  -
- CER6 (3-ketoacyl-CoA synthase 6):  -
- Solyc05g009280.4:  -
- LOC101265103 (homeobox-leucine zipper protein ROC5):  -
- LOC101255874 (protein HOTHEAD):  -
- LOC101261243 (uncharacterized LOC101261243):  -
- LOC101255712 (protodermal factor 1):  -
- LOC101265620 (homeobox-leucine zipper protein MERISTEM L1-like):  -
- AAT2 (BAHD acyltransferase DCR-like):  -
- CD2 (cutin deficient 2):  -
- LOC101249525 (uncharacterized acetyltransferase At3g50280-like):  -
- LOC101258036 (3-ketoacyl-CoA synthase 11):  -
- LOC101255889 (BAHD acyltransferase DCR):  -
- LOC101263606 (3-ketoacyl-CoA synthase 4):  -
- LOC101256185 (BAHD acyltransferase DCR):  -
- LOC101261198 (protodermal factor 1):  -
- LOC101250930 (protodermal factor 1-like):  -
- LOC101264132 (protein HOTHEAD):  -
- Solyc08g080190.4:  -
